Text mining of the figure suggests these Homo sapiens genes: PSD, STAT3, JAK2, FST, BDNF

Caption: Integrated Model of Post‐Stroke Depression (PSD) and Its Mechanism Pathways. This diagram outlines the key aspects of PSD modeling, including ischemic and hemorrhagic stroke models, classification of Traditional Chinese Medicine (TCM) syndromes, and the related mechanistic pathways. It illustrates the integration of TCM principles in stroke modeling, including various interventions and syndrome typing based on external symptoms, behavioral manifestations, and biomarkers. The figure also emphasizes the involvement of inflammation, oxidative stress, and neurological damage pathways, as well as the impact on the hypothalamic–pituitary–adrenal (HPA) axis and gut‐brain axis
Paper: Research progress on traditional Chinese medicine animal models of post‐stroke depression and pathological insights. Jielin Wang, et al. Animal Model Exp Med. 2025 Aug;8(8). PMC12464874, F2
Pathway figure: Integrated Model of Post‐Stroke Depression (PSD) and Its Mechanism Pathways
